Network: Lewis x antigen biosynthesis
KEGG network element N01672, Homo sapiens
Type: Reference

[Definition]
nLc4Cer -- FUT3/4/5/6/9 -> Lex

[Steps]
1) nLc4Cer (Paragloboside) is converted or moved to Lex (III3Fuc-nLc4Cer) by FUT3/4/5/6/9 (FUT3, FUT4, FUT5, FUT6, FUT9).

[Metabolites]
  Paragloboside (nLc4Cer) (G00050)
  III3Fuc-nLc4Cer (G00060)

[Genes]
  FUT3; fucosyltransferase 3 (Lewis blood group) (GeneID 2525)
  FUT4; fucosyltransferase 4 (GeneID 2526)
  FUT5; fucosyltransferase 5 (GeneID 2527)
  FUT6; fucosyltransferase 6 (GeneID 2528)
  FUT9; fucosyltransferase 9 (GeneID 10690)

[Network maps]
  Blood group carbohydrate antigen biosynthesis (nt06035)

[Pathways]
  Glycosphingolipid biosynthesis - lacto and neolacto series (hsa00601)
